Organism: Homo sapiens

Regulation collected from pathway and interaction resources:
- MAP3K7 (Mitogen-activated protein kinase kinase kinase 7) acts on [this gene product] [ACSN, PhosphoSite; PMID 11274345, 11796223, 14741051, 15036616, 17593948, 18235236, 18855897, 19136967, 19608982, 2550447]
- MAPT (Microtubule-associated protein tau) inhibits [this gene product] [BioGRID, CA1, HINT, KEGG; PMID 16687396, 1421571, 24905733]
- FYN (Tyrosine-protein kinase Fyn) activates [this gene product] [Adhesome, CA1, HPRD, Wang; PMID 11826099, 7678277]
- ATAT1 (Alpha-tubulin N-acetyltransferase 1) activates [this gene product] [SIGNOR; PMID 29703898]
- DPYSL2 (Dihydropyrimidinase-related protein 2) activates [this gene product] [CA1; PMID 12134159]
- ELP1+ELP2+ELP3+ELP4+ELP5+ELP6 complex activates [this gene product] [SIGNOR; PMID 19185337]
- LYN (Tyrosine-protein kinase Lyn) activates [this gene product] [CA1; PMID 7678277]
- NUMA1 (Nuclear mitotic apparatus protein 1) activates [this gene product] [SIGNOR; PMID 11956313]
- PPP3R1 (Calcineurin subunit B type 1) inhibits [this gene product] [CA1; PMID 2987415]
- SETD2 (Histone-lysine N-methyltransferase SETD2) activates [this gene product] [SIGNOR; PMID 27518565]
- SYK (Tyrosine-protein kinase SYK) activates [this gene product] [CA1, Wang; PMID 8617742]
- TTL (Tubulin--tyrosine ligase) inhibits [this gene product] [SIGNOR; PMID 22020298]
- ZAP70 (Tyrosine-protein kinase ZAP-70) activates [this gene product] [CA1; PMID 8617742]
- Signalling regulators without a cited paper, each inhibits [this gene product]: GZMB [KEGG]
- PPARA (Peroxisome proliferator-activated receptor alpha) inhibits (majority of sources) or activates [this gene product] [ORegAnno, TRRUST, DoRothEA confidence A; PMID 23029400]
- RORA (Nuclear receptor ROR-alpha) induces transcription of [this gene product] [DoRothEA-A, ORegAnno, TRRUST, DoRothEA confidence A; PMID 23029400]
- Small molecules without a cited paper, each acts on [this gene product]: 10629256, 11354606, 13342, 138911098, 148124, 249332, 36314, 5311, 5311497, 5978, 6445540, 9854073 [CancerDrugsDB]
- Acetylation at Lys40 by ATAT1 [SIGNOR; PMID 29703898]
- Methylation at Lys40 by SETD2 [SIGNOR; PMID 27518565]
- Phosphorylation at Thr334 by MAP3K7 [PhosphoSite]
- Binding partners, no direction known: GJA1 [KEGG, Wang]; GRB2 [CA1, Wang; PMID 8910394]; HDAC6 [BioGRID, HINT, HPRD; PMID 23798680, 26382850, 12606581]; PIK3CA [CA1, Wang; PMID 8910394]; PXN [Adhesome, HPRD, Wang; PMID 10840040]; STARD13 [Adhesome, InnateDB; PMID 14697242]; TUBB3 [HINT, IntAct, KEGG; PMID 24021646, 27046833, 30245156, 34461087, 34661376, 34996871, 35271311, 35482892, 38609661]; TUBG1 [HINT, HPRD; PMID 38609661, 11082048]

Intercellular roles and location: intracellular, intracellular intercellular related

Target: TUBA1B
Identifier: P68363
Protein name: Tubulin alpha-1B chain